Enzyme: EIIA
Species: Staphylococcus carnosus
Database: iPTMnet
Note: the organism is that of the substrates

Substrates (phosphorylation sites) (1):
- mtlA: C432 (UniProt); PMID 7588734
